Organism: Saccharomyces cerevisiae S288C
Source: Saccharomyces Genome Database

Activated targets (1):
- CDC45 (YLR103C), DNA replication initiation factor CDC45: Western blot, cellular response to hydroxyurea

Repressed targets (1):
- SLD3 (YGL113W), Sld3p

Regulator: RAD53
Regulator gene: YPL153C, serine/threonine/tyrosine protein kinase RAD53
